Reaction: 2-oxoglutarate (MNXM1368744) + Aromatic amino acid (MNXM735840) = Aromatic oxo acid (MNXM730324) + L-glutamate (MNXM741173)
Not balanced or not checked.
Compounds:
- 2-oxoglutarate (MNXM1368744; chebi:16810), C5H4O5, charge -2, SMILES O=C([O-])CCC(=O)C(=O)[O-]
- Aromatic amino acid (MNXM735840; keggC:C01021), C3H6NO2*, charge 0, SMILES [*]C[C@H](N)C(=O)O
- Aromatic oxo acid (MNXM730324; keggC:C00972), C3H3O3*, charge 0, SMILES [*]CC(=O)C(=O)O
- L-glutamate (MNXM741173; chebi:29985), C5H8NO4, charge -1, SMILES [NH3+][C@@H](CCC(=O)[O-])C(=O)[O-]

The same reaction in each source database:
- KEGG: Aromatic amino acid + 2-Oxoglutarate <=> Aromatic oxo acid + L-Glutamate

Names: aromatic-amino-acid:2-oxoglutarate aminotransferase; aromatic-amino-acid transaminase
EC numbers: 2.6.1.57 (aromatic-amino-acid transaminase)
Source identifiers: KEGG R03120
MetaNetX MNXR148016
